A biochemical reaction

Equation:
ATP + Deoxyuridine <=> ADP + dUMP

Compounds:
ATP (C00002, C10H16N5O13P3)
ADP (C00008, C10H15N5O10P2)
dUMP (C00365, C9H13N2O8P)
Deoxyuridine (C00526, C9H12N2O5)

Substrate-product pairs:
ATP / ADP (RC00002)
dUMP / Deoxyuridine (RC00017)

Pathways:
Pyrimidine metabolism (map00240)
Metabolic pathways (map01100)
Nucleotide metabolism (map01232)

This reaction is ATP:deoxyuridine 5'-phosphotransferase.
KEGG reaction R02099

Enzymes:
deoxynucleoside kinase (EC 2.7.1.145)
thymidine kinase (EC 2.7.1.21)

Orthologs:
thymidine kinase (tdk, TK, K00857): human TK1, TK2; Arabidopsis TK1a, TK1b; E. coli tdk
deoxynucleoside kinase (dnk, K05961)

Cross-references:
RHEA: 28209
